Increased, hippocampal hyperdepolarization leads to Increased, seizure
Key event relationship 1549, AOP-Wiki
Upstream event: Increased, hippocampal hyperdepolarization
Downstream event: Increased, seizure

Part of:
- presynaptic neuron 1 activation to epilepsy (AOP 230)
- presynaptic neuron 2 repression to epilepsy (AOP 231)